Type: complex
Organism: Homo sapiens

Curated causal relations that act on it:
- PAMPs (stimulus) up-regulates the quantity of [this complex] (indirect).
  Evidence (PMID 15972951; Homo sapiens, blood serum): In the early phase, LPS enhanced anti-MPO IgG-induced glomerular neutrophil accumulation.  using bacterial lipopolysaccharide (LPS) as the proinflammatory stimulus.
- PRTN3 (Myeloblastin) up-regulates the activity of [this complex] by binding.
  Evidence (PMID 15972951; Homo sapiens, blood serum): ANCAs comprise a group of autoantibodies directed against proteins contained in the lysosomal compartments of neutrophils and monocytes. The primary target antigens have been identified as proteinase 3 (Pr3), a 29-kd neutral serine proteinase, and myeloperoxidase (MPO), a 140-kd protein involved in the generation of reactive oxygen species.2 To date, detection of ANCAs has proven to be a helpful diagnostic tool and many clinical studies have confirmed that [this complex] and MPO-ANCA are highly specific for Wegener's granulomatosis and microscopic polyangiitis, respectively
-  (Immunoglobulin gamma-1 heavy chain) is a component of [this complex].
  Evidence (PMID 27464484; Homo sapiens): Although the majority of PR3-ANCAs are of the IgG isotype, the results of one study showed that PR3-ANCAs of the IgA isotype were present in up to 30% of patients with GPA

Regulated entity: Pr3-ANCA
Identifier: SIGNOR-C475
Members: 